NUP53 (SGD:S000004762)
Organism: Saccharomyces cerevisiae S288C
Type: Gene Ontology causal activity model

Annotated activities:
- NUP53 acts in nuclear pore organization [genetic interaction: PMID 19414609]
- NUP53 acts in regulation of mitotic nuclear division [mutant phenotype: PMID 14697200]
- NUP53 acts in NLS-bearing protein import into nucleus [mutant phenotype: PMID 11071914]
- NUP53 acts in protein localization to kinetochore (input MAD2; input MAD1) [mutant phenotype: PMID 12473689]
- NUP53 acts in positive regulation of DNA-templated transcription [genetic interaction: PMID 15817685]
- NUP53 acts in regulation of protein desumoylation [mutant phenotype: PMID 17403926]
- NUP53 acts in protein import into nucleus [genetic interaction: PMID 9864357]
- NUP53 acts in response to spindle checkpoint signaling [mutant phenotype: PMID 12473689]
- NUP53 has phospholipid binding [direct assay: PMID 17897934]
- NUP53 has single-stranded DNA binding [direct assay: PMID 17897934]
- NUP53 has structural constituent of nuclear pore [physical interaction: PMID 17418788]
Other statements:
- NUP53 (part of nuclear pore central transport channel) [direct assay: PMID 18046406]
- NUP53 (part of nuclear pore nuclear basket) [direct assay: PMID 11071914]
- NUP53 (part of nuclear pore) [direct assay: PMID 9864357]